mmu-miR-758-3p
Mus musculus, miRTarBase

Content: experimentally tested microRNA to target interactions; genes are those of the organism named

Weak evidence from HITS-CLIP, PMID 21258322 (5):
- Ctps2 (cytidine 5'-triphosphate synthase 2)
- Tmem242 (transmembrane protein 242)
- Foxk1 (forkhead box K1)
- Zfp229 (zinc finger protein 229)
- Tmem278 (transmembrane protein 278)

Weak evidence from HITS-CLIP, PMID 23142080 (6):
Cflar Ocrl Prkd3 Rspry1 Slf2 Zfhx3

Weak evidence from HITS-CLIP, PMID 25083871 (5):
Arl5b, Asap3, Reep3, Spry1, Tpx2
